CIB2: pathway-derived functional interactions
Reactome functional interaction network. Organism: Homo sapiens.

CIB2 is acted on by [activation] OTOG, OTOGL, STRC.
CIB2 is functionally linked, without direction, to [same complex] CAPZA1, CAPZA2, CAPZB, CASK, CDH23, CLIC5, EPB41L1, EPB41L3, EPS8, EPS8L2, ESPN, ESPNL, EZR, FSCN2, GRXCR1, GRXCR2, GSN, LHFPL5, MPP1, MSN, MYH9, MYO15A, MYO1C, MYO3A, MYO3B, MYO7A, PCDH15, PJVK, PLS1, RDX, RIPOR2, SPTAN1, SPTBN1, TMC1, TMC2, TMIE, TPRN, TRIOBP, TWF1, TWF2, USH1C, USH1G, WHRN, XIRP2.